MNXR121978: reaction in the MetaNetX namespace

Reaction: Gibberellin A9 + CO2 + 4 an oxidized flavin + 6 H2O = gibberellin A12 + 4 a reduced flavin + 4 O2
Not balanced or not checked.
EC numbers: 1.14.14

The same reaction in each source database:
- MetaCyc RXN-7624: gibberellin A12 + 4 dioxygen + 4 a reduced [NADPH-hemoprotein reductase] + H+ => gibberellin A9 + CO2 + 4 an oxidized [NADPH-hemoprotein reductase] + 6 H2O
